Caption: Shunt 5 yields the Stage III MonAzPs 24–37
Paper: Nature and nurture: Confluence of pathway determinism with metabolic and chemical serendipity diversifies Monascus azaphilone pigments. Wanping Chen, et al. Nat Prod Rep. ;36(4):561-572. PMC6470053, S6
Pathway figure: Shunt 5 yields the Stage III MonAzPs 24–37
